# PAX6
Organism: Homo sapiens
Identifier: P26367
Protein name: Paired box protein Pax-6

Regulation collected from pathway and interaction resources:
1. PAX6 (Paired box protein Pax-6) activates PAX6 [SPIKE; PMID 11069887, 12710953]
2. SIX3 (Homeobox protein SIX3) activates PAX6 [HPRD, SPIKE; PMID 11069920, 12072567]
3. HIPK2 (Homeodomain-interacting protein kinase 2) activates (majority of sources) or inhibits PAX6 [HPRD, HPRD-phos, PhosphoPoint, PhosphoSite, SIGNOR, Wang, iPTMnet, phosphoELM; PMID 16407227]
4. MEIS1 (Homeobox protein Meis1) activates PAX6 [SPIKE; PMID 12183364]
5. MEIS2 (Homeobox protein Meis2) activates PAX6 [SPIKE; PMID 12183364]
6. PAX2 (Paired box protein Pax-2) inhibits PAX6 [SPIKE; PMID 10354469]
7. PDHX (Pyruvate dehydrogenase protein X component, mitochondrial) inhibits PAX6 [SIGNOR; PMID 12783165]
8. PKNOX1 (Homeobox protein PKNOX1) activates PAX6 [SPIKE; PMID 20413611]
9. SMAD3 (SMAD family member 3) inhibits PAX6 [SIGNOR, Wang; PMID 17251190]
10. VAX1 (Ventral anterior homeobox 1) inhibits PAX6 [SPIKE; PMID 15905411]
11. VAX2 (Ventral anterior homeobox 2) inhibits PAX6 [SPIKE; PMID 15905411]
12. Signalling regulators without a cited paper, each activates PAX6: MTOR [Wang]
13. PAX6 (Paired box protein Pax-6) induces transcription of PAX6 [ExTRI, NTNU.Curated, Pavlidis2021, SIGNOR, TFactS, DoRothEA confidence D; PMID 11069920, 11574690, 12072567, 12167158, 12710953, 12962539, 14707122, 15096508, 15659382, 16237179, 16725027, 17122106, 17251190, 18628401, 22426149, 24814534, 26138486, 9013587, 9528779, 9847251]
14. CTCF (Transcriptional repressor CTCF) inhibits (majority of sources) or activates PAX6 [ExTRI, GEREDB, TRRUST, DoRothEA confidence D; PMID 15096508, 15659382, 16723452, 17122106, 18224715, 21695148, 22426149, 24354619]
15. MITF (Microphthalmia-associated transcription factor) represses transcription of PAX6 [ExTRI, GEREDB, NTNU.Curated; PMID 15978250, 17277739, 23610061, 9466887]
16. PDX1 (Pancreas/duodenum homeobox protein 1) induces transcription of PAX6 [GEREDB, KEGG; PMID 12783165, 15047618, 15110714]
17. SOX2 (Transcription factor SOX-2) activates (majority of sources) or inhibits PAX6 [ExTRI, GEREDB, NTNU.Curated, Pavlidis2021, TRRUST, DoRothEA confidence D; PMID 17140559, 18719084, 20739473]
18. EOMES (Eomesodermin homolog) represses transcription of PAX6 [ExTRI, Pavlidis2021; PMID 19521500, 22735158]
19. LHX2 (LIM/homeobox protein Lhx2) induces transcription of PAX6 [GEREDB, Pavlidis2021; PMID 19146846, 24262147]
20. MEIS2 (Homeobox protein Meis2) induces transcription of PAX6 [GEREDB, Pavlidis2021; PMID 12183364, 20523026]
21. NEUROG3 (Neurogenin-3) induces transcription of PAX6 [GEREDB, KEGG; PMID 12403815, 18506085]
22. OTX2 (Homeobox protein OTX2) induces transcription of PAX6 [ExTRI, TRRUST, DoRothEA confidence D; PMID 15110720, 22085933]
23. PBX1 (Pre-B-cell leukemia transcription factor 1) induces transcription of PAX6 [ExTRI, Pavlidis2021; PMID 17049510, 24814534]
24. SIX3 (Homeobox protein SIX3) induces transcription of PAX6 [ExTRI, GEREDB, GOA, Pavlidis2021; PMID 12072567, 17066077]
25. FEZF1 (Fez family zinc finger protein 1) induces transcription of PAX6 [Pavlidis2021; PMID 29318501]
26. FOXA2 (Hepatocyte nuclear factor 3-beta) represses transcription of PAX6 [TRRUST, DoRothEA confidence D; PMID 22911885]
27. GLIS3 (Zinc finger protein GLIS3) represses transcription of PAX6 [GOA; PMID 19264802]
28. IL17RD (Interleukin-17 receptor D) regulates transcription of PAX6 [PAZAR; PMID 11574690]
29. INSM1 (Insulinoma-associated protein 1) induces transcription of PAX6 [Pavlidis2021; PMID 11842116]
30. MEIS1 (Homeobox protein Meis1) induces transcription of PAX6 [Pavlidis2021; PMID 12183364]
31. NANOG (Homeobox protein NANOG) represses transcription of PAX6 [SIGNOR; PMID 22795133]
32. NEUROD1 (Neurogenic differentiation factor 1) induces transcription of PAX6 [ExTRI, GEREDB, Pavlidis2021; PMID 12962539]
33. PAX2 (Paired box protein Pax-2) represses transcription of PAX6 [Pavlidis2021; PMID 11003833]
34. POU5F1 (POU domain, class 5, transcription factor 1) represses transcription of PAX6 [ReMap, SIGNOR, DoRothEA confidence D; PMID 22795133]
35. SIRT1 (NAD-dependent protein deacetylase sirtuin-1) represses transcription of PAX6 [TRRUST; PMID 20631301]
36. SMAD3 (SMAD family member 3) represses transcription of PAX6 [ExTRI, NTNU.Curated, TFactS, DoRothEA confidence D; PMID 17251190]
37. SP1 (Transcription factor Sp1) induces transcription of PAX6 [ExTRI, TFactS, TRRD, TRRUST, DoRothEA confidence A; PMID 11574690]
38. TFCP2 (Alpha-globin transcription factor CP2) induces transcription of PAX6 [ExTRI, PAZAR, TRRUST, DoRothEA confidence D; PMID 11574690]
39. hsa-miR-7-5p targets the mRNA of PAX6 [miRTarBase; PMID 24185687, 25089088, 26135959]
40. hsa-miR-10b-5p targets the mRNA of PAX6 [miRTarBase; PMID 23034333]
41. hsa-miR-140 targets the mRNA of PAX6 [miRTarBase; PMID 24530397]
42. hsa-miR-182-5p targets the mRNA of PAX6 [miRTarBase; PMID 32875669]
43. hsa-miR-183* targets the mRNA of PAX6 [miRTarBase; PMID 32875669]
44. hsa-miR-223-3p targets the mRNA of PAX6 [miRTarBase; PMID 23970099]
45. hsa-miR-365 targets the mRNA of PAX6 [miRTarBase; PMID 23660406]
46. hsa-miR-488-3p targets the mRNA of PAX6 [miRTarBase; PMID 26738864]
47. hsa-miR-96 targets the mRNA of PAX6 [miRTarBase; PMID 32875669]
48. Phosphorylation at Thr281 by HIPK2 [HPRD, KEA, SIGNOR; PMID 16407227]
49. Phosphorylation at Thr295 by HIPK2 [HPRD, KEA; PMID 16407227]
50. Phosphorylation at Thr303 by HIPK2 [KEA; PMID 16407227]
51. Phosphorylation at Thr304 by HIPK2 [HPRD, KEA, SIGNOR; PMID 16407227]
52. Phosphorylation at Thr317 by HIPK2 [HPRD, KEA; PMID 16407227]
53. Phosphorylation at Thr318 by HIPK2 [HPRD, KEA; PMID 16407227]
54. Phosphorylation at Thr373 by HIPK2 [HPRD, KEA, SIGNOR; PMID 16407227]
55. Phosphorylation at Thr387 by HIPK2 [HPRD, KEA, PhosphoSite; PMID 16407227]
56. Binding partners, no direction known: AR [HINT, Lit-BM-17; PMID 19790232, 21935435]; DAP [KEGG]; DYNLL1 [HPRD, SPIKE; PMID 16098226]; GK [KEGG]; HGS [HuRI, SPIKE; PMID 16713569]; HOMER3 [HINT, HPRD, HuRI, IntAct, SPIKE; PMID 16098226, 32296183, 17145710]; IPO13 [HINT, HPRD, Lit-BM-17, SPIKE; PMID 15143176, 16189514]; MAFG [HPRD, SPIKE; PMID 11036080, 16189514]; TBP [HPRD, SPIKE; PMID 10359315, 16713569]; TRIM11 [HPRD, SPIKE; PMID 16098226, 17145710]

Intercellular roles and location: intracellular